Glycogen biosynthesis in Nitrosospira multiformis (strain ATCC 25196 / NCIMB 11849 / C 71)

Class: Glycan biosynthesis

Member: Glycogen synthase, gene glgA (Nmul_A0716), UniProt Q2YB48, EC 2.4.1.21
  [(1->4)-alpha-D-glucosyl](n) + ADP-alpha-D-glucose = [(1->4)-alpha-D-glucosyl](n+1) + ADP + H(+) [RHEA:18189]
  Evidence for the pathway: by sequence model
Member: 1,4-alpha-glucan branching enzyme GlgB, gene glgB (Nmul_A0717), UniProt Q2YB47, EC 2.4.1.18
  Transfers a segment of a (1->4)-alpha-D-glucan chain to a primary hydroxy group in a similar glucan chain.
  Function: Catalyzes the formation of the alpha-1,6-glucosidic linkages in glycogen by scission of a 1,4-alpha-linked oligosaccharide from growing alpha-1,4-glucan chains and the subsequent attachment of the oligosaccharide to the alpha-1,6 position.
  Evidence for the pathway: by sequence model
Member: Glucose-1-phosphate adenylyltransferase, gene glgC (Nmul_A0718), UniProt Q2YB46, EC 2.7.7.27
  alpha-D-glucose 1-phosphate + ATP + H(+) = ADP-alpha-D-glucose + diphosphate [RHEA:12120]
  Evidence for the pathway: by sequence model
